References for The Engineered Holin-based Nanopore (EHN) Family (TC 1.D.191)
============================================================

Weber, W., M. Roeder, T. Probanowski, J. Yang, H. Abujubara, H. Koeppl, A. Tietze, and V. Stein. (2022). Functional Nanopore Screen: A Versatile High-Throughput Assay to Study and Engineer Protein Nanopores in. ACS Synth Biol 11: 2070-2079.